Aldr2 (MGI:MGI:105042)
Organism: Mus musculus
Type: Gene Ontology causal activity model

Annotated activities:
- Aldr2 has aldose reductase (NADPH) activity [PMID 3899099]